Relations of Homo sapiens glycylglycine in Recon X, through Pathway Commons
These relations were computed from reaction records, so a cited paper may support only one of the underlying steps.

glycylglycine is produced from glycine [PMID 4919261, 6993048, 12473676, 20178671].
glycylglycine is used to produce glycine [PMID 4919261, 6993048, 12473676, 20178671].